Cholesterol
Xenopus laevis, Comparative Toxicogenomics Database, MeSH D002784

Effects on cell and tissue processes:
- [2-(4-(6-chloro-1,3-benzoxazol-2-yloxy)phenoxy)-2'-fluoro-N-methylpropionanilide affects cholesterol metabolic process] which results in decreased abundance of Cholesterol, in Body Regions (PMID 34126306)
